Organism: Rattus norvegicus (Rat)

Sub-pathway: S-adenosyl-L-methionine from L-methionine
Step 1 of 1: S-adenosylmethionine synthase isoform type-1, gene Mat1a, UniProt P13444, EC 2.5.1.6
  L-methionine + ATP + H2O = S-adenosyl-L-methionine + phosphate + diphosphate [RHEA:21080] PMID:10873471, PMID:1517209, PMID:9755242
  Cofactors: Mg(2+), K(+)
  Function: Catalyzes the formation of S-adenosylmethionine from methionine and ATP. The reaction comprises two steps that are both catalyzed by the same enzyme: formation of S-adenosylmethionine (AdoMet) and triphosphate, and subsequent hydrolysis of the triphosphate.
  Evidence for the pathway: experimental (PMID:10873471, PMID:1517209, PMID:9755242)
Step 1 of 1: S-adenosylmethionine synthase isoform type-2, gene Mat2a, UniProt P18298, EC 2.5.1.6
  L-methionine + ATP + H2O = S-adenosyl-L-methionine + phosphate + diphosphate [RHEA:21080]
  Cofactors: Mg(2+), K(+)
  Function: Catalyzes the formation of S-adenosylmethionine from methionine and ATP. The reaction comprises two steps that are both catalyzed by the same enzyme: formation of S-adenosylmethionine (AdoMet) and triphosphate, and subsequent hydrolysis of the triphosphate.
  Evidence for the pathway: by similarity
Step 1 of 1: Methionine adenosyltransferase 2 subunit beta, gene Mat2b, UniProt Q5U2R0
  Function: Regulatory subunit of S-adenosylmethionine synthetase 2, an enzyme that catalyzes the formation of S-adenosylmethionine from methionine and ATP. Regulates MAT2A catalytic activity by changing its kinetic properties, increasing its affinity for L-methionine. Can bind NADP (in vitro).
  Evidence for the pathway: by similarity

Pathway: S-adenosyl-L-methionine biosynthesis (amino-acid biosynthesis) in Rattus norvegicus (Rat).
